ABT-737
Type: chemical
Organism: Homo sapiens
Identifier: CID:11228183

Targets:
1. ABT-737 (chemical) down-regulates BCL2 by chemical inhibition. PMID 17200714, Other
2. ABT-737 (chemical) down-regulates BCL2L1 by chemical inhibition. PMID 17200714, Other
3. ABT-737 (chemical) down-regulates BCL2L2 by chemical inhibition. Other, PMID 17200714